Outline of glycolysis and the initiation of the tricarboxylic acid (TCA) cycle
Escherichia coli Increases its ATP Concentration in Weakly Acidic Environments Principally through the Glycolytic Pathway. Wenbin Zhang, et al. Genes (Basel). 2020 Sep;11(9):991. PMC7563387, F1

Outline of glycolysis and the initiation of the tricarboxylic acid (TCA) cycle. The 10 steps of glycolysis (outlined in red): step 1, hexokinase (Glk); step 2, glucose-6-phosphate isomerase (Pgi); step 3, phosphofructokinase-1 (PfkA); step 4, fructose 6-phosphate, fructose-bisphosphate aldolase (FbaA); triose-phosphate isomerase (TpiA); step 5, glyceraldehyde 3-phosphate dehydrogenase (GapA); step 6, phosphoglycerate kinase (Pgk); step 7, phosphoglycerate mutase (GpmA); step 8, phosphopyruvate hydratase (Eno); step 9, pyruvate kinase (PykA/PykF); step 10, pyruvate dehydrogenase (Pfo). Citrate synthase (GltA) catalyzes the initial step in the TCA cycle. P: phosphate; BP: bisphosphate.

Automatic matches of the figure's words to Homo sapiens gene names (unchecked): WDTC1, PRKG1, MAP4K3, ENO2, ENO3, ENO1, ENO4, THADA
